RHEA:79443: 4-O-beta-D-glucosyl-trans-ferulate + H2O = 3-hydroxy-3-(4-O-beta-D-glucosyl-3-methoxyphenyl)propanoate

Left side:
- 4-O-beta-D-glucosyl-trans-ferulate [4-O-β-D-glucosyl-trans-ferulate]: CHEBI:141767; formula C16H19O9, charge -1; SMILES COc1cc(/C=C/C(=O)[O-])ccc1O[C@@H]1O[C@H](CO)[C@@H](O)[C@H](O)[C@H]1O
- H2O [water]: CHEBI:15377; formula H2O, charge 0; SMILES O
Right side:
- 3-hydroxy-3-(4-O-beta-D-glucosyl-3-methoxyphenyl)propanoate [3-hydroxy-3-(4-O-β-D-glucosyl-3-methoxyphenyl)propanoate]: CHEBI:229974; formula C16H21O10, charge -1; SMILES COc1cc(C(O)CC(=O)[O-])ccc1O[C@@H]1O[C@H](CO)[C@@H](O)[C@H](O)[C@H]1O
Reaction SMILES (left to right): COC1=CC(/C=C/C(=O)[O-])=CC=C1O[C@@H]1O[C@H](CO)[C@@H](O)[C@H](O)[C@H]1O.[H]O[H]>>COC1=C(O[C@@H]2O[C@H](CO)[C@@H](O)[C@H](O)[C@H]2O)C=CC(C(O)CC(=O)[O-])=C1
Status: approved, chemically balanced.
Comment: RHEA:79443 part of RHEA:76503

Enzymes curated in Swiss-Prot (2 proteins, 2 organisms):
- Glechoma hederacea (Ground-ivy): VAN, Vanillin synthase, chloroplastic (A0A068CNX1; physiological direction left-to-right; experimental; PMID:24941968)
- Vanilla planifolia (Vanilla): VAN, Vanillin synthase, chloroplastic (A0A0F7G352; physiological direction left-to-right; experimental; PMID:24941968, PMID:29186560)

Literature: PMID:24941968, PMID:28357540
